Insulin (INS, UniProt P01308)

Organism: Homo sapiens
Copies in the complex: 2

Regulation
Insulin activates (+) Insulin receptor